MNXR207126: reaction in the MetaNetX namespace

Reaction: (2E)-Hexenoyl-ACP (MNXM1563640) + NADPH (MNXM738702) = Hexanoyl-ACP (MNXM1563641) + NADP(+) (MNXM5)
Not balanced or not checked.
Compounds:
- (2E)-Hexenoyl-ACP (MNXM1563640; vmhM:HC01591), C6H9OS*, charge 0, SMILES [*]SC(=O)/C=C/CCC
- NADPH (MNXM738702; chebi:57783), C21H26N7O17P3, charge -4, SMILES NC(=O)C1=CN([C@@H]2O[C@H](COP(=O)([O-])OP(=O)([O-])OC[C@H]3O[C@@H](N4C=NC5=C4N=CN=C5N)[C@H](OP(=O)([O-])[O-])[C@@H]3O)[C@@H](O)[C@H]2O)C=CC1
- Hexanoyl-ACP (MNXM1563641; vmhM:HC01592), C6H11OS*, charge 0, SMILES [*]SC(=O)CCCCC
- NADP(+) (MNXM5; chebi:58349), C21H25N7O17P3, charge -3, SMILES NC(=O)C1=CC=C[N+]([C@@H]2O[C@H](COP(=O)([O-])OP(=O)([O-])OC[C@H]3O[C@@H](N4C=NC5=C4N=CN=C5N)[C@H](OP(=O)([O-])[O-])[C@@H]3O)[C@@H](O)[C@H]2O)=C1

The same reaction in each source database:
- VMH r0763: Nicotinamide adenine dinucleotide phosphate + Hexanoyl-ACP => h + Nicotinamide adenine dinucleotide phosphate - reduced + (2E)-Hexenoyl-ACP
